Compound: Fungichromin
KEGG compound C13299
Also called: Pentamycin

Properties
  Formula: C35H58O12
  Exact mass: 670.3928
  Mol weight: 670.83
  Sequence: 0 Mak  1 Mad  2 Mad  3 Mad  4 Mad  5 Mad  6 Mtk  7 Mak  8 Mak 9 Mak  10 Mak  11 Mak  12 Mak
  Type: PK
  Organism: Streptomyces padanus PMS-702

Comment
  Same as: D01829

Cross-references
  CAS: 6834-98-6
  PubChem: 586043
  KNApSAcK: C00018805
  NIKKAJI: J15.569A
